MNXR109690: R05572

Reaction: H(+) (MNXM1) + 4-amino-6-(ethylamino)-1,3,5-triazin-2-ol (MNXM4358) + chloride (MNXM735978) = deisopropylatrazine (MNXM3579) + H2O (WATER)
Mass and charge balanced.
EC numbers: 3.8.1.-

The same reaction in each source database:
- KEGG R05572: Deisopropylatrazine + H2O <=> Deisopropylhydroxyatrazine + Hydrochloric acid
- MetaCyc R465-RXN: deethylsimazine + H2O => H+ + N-ethylammeline + chloride
- ModelSEED rxn06935 (R05572): H2O + Deisopropylatrazine = H+ + Cl- + Deisopropylhydroxyatrazine
